Organism: Homo sapiens

Complexes listed under this subunit:
- HOOK3, [this subunit] [PDB; PDB:6b9h]
- BICD2 x2, [this subunit] [PDB; PDB:6pse]
- CRACR2A x8, [this subunit] x8 [PDB; PDB:6psd]

Subunit: DYNC1LI1